Pathway figure: The reengineered biosynthetic pathway for the synthesis of (+)-sclerotiorin and 7-epi-sclerotiorin (8) and non-natural azaphilone polyketides
Paper: Reengineering an Azaphilone Biosynthesis Pathway in Aspergillus nidulans to create Lipoxygenase Inhibitors. Amber D. Somoza, et al. Org Lett. ;14(4):972-975. PMC3350772, Scheme 1
Candidate Homo sapiens genes, from OCR of the figure and alias matching: PTPN5, NDUFAB1, SAT1
